Coenzyme A biosynthesis in Rhodopseudomonas palustris (strain ATCC BAA-98 / CGA009)

Class: Cofactor biosynthesis

Sub-pathway: CoA from (R)-pantothenate
Step 1 of 5: Pantothenate kinase, gene coaA (RPA0315), UniProt Q6ND01, EC 2.7.1.33
  (R)-pantothenate + ATP = (R)-4'-phosphopantothenate + ADP + H(+) [RHEA:16373]
  Location: Cytoplasm
  Evidence for the pathway: by sequence model
Step 4 of 5: Phosphopantetheine adenylyltransferase, gene coaD (RPA2601), UniProt Q6N6L4, EC 2.7.7.3
  (R)-4'-phosphopantetheine + ATP + H(+) = 3'-dephospho-CoA + diphosphate [RHEA:19801]
  Cofactors: Mg(2+)
  Location: Cytoplasm
  Function: Reversibly transfers an adenylyl group from ATP to 4'-phosphopantetheine, yielding dephospho-CoA (dPCoA) and pyrophosphate.
  Evidence for the pathway: by sequence model
Step 5 of 5: Dephospho-CoA kinase, gene coaE (RPA0300), UniProt Q6ND09, EC 2.7.1.24
  3'-dephospho-CoA + ATP = ADP + CoA + H(+) [RHEA:18245]
  Location: Cytoplasm
  Evidence for the pathway: by sequence model
